exocyst complex component 1
KEGG ortholog K19983
Symbol: EXOC1, SEC3

[Functional classification]
* KEGG Orthology (KO) > Brite Hierarchies > Protein families: genetic information processing > Membrane trafficking
* Membrane trafficking > Exocytosis > Tethering complex > Exocyst complex

[Genes in model organisms]
* Homo sapiens (human): EXOC1
* Mus musculus (house mouse): Exoc1
* Drosophila melanogaster (fruit fly): Sec3
* Caenorhabditis elegans (nematode): sec-3
* Saccharomyces cerevisiae (budding yeast): SEC3
* Arabidopsis thaliana (thale cress): SEC3A, SEC3B
* Rattus norvegicus (rat): Exoc1
* Danio rerio (zebrafish): exoc1
* Oryza sativa japonica (Japanese rice): 4333493, 4350273

[Cross-references]
* TC: 1.F.2.1

[References]
* Matern HT et al. The Sec6/8 complex in mammalian cells: characterization of mammalian Sec3, subunit interactions, and expression of subunits in polarized cells. Proc Natl Acad Sci U S A 98:9648-53 (2001) doi:10.1073/pnas.171317898
